Data on one enzyme class from the literature (BRENDA) (part 3 of 4)

Expression:
- up-regulated (enzyme expression is up-regulated by salt stress (200 mM NaCl treatment for 24 h)); Iris lactea [Meng 2017]
- up-regulated (the highest mRNA level of all isoforms VP1, VP2, and VP3 are observed at 2-4 days in fruit after anthesis); Solanum lycopersicum [Mohammed 2012]

Localisation:
- subcellular localization, overview; Herpetomonas sp. [Soares Medeiros 2005]
- acidocalcisome; Trypanosoma cruzi [McIntosh 2002]
- acidocalcisome (acidic vacuole); Herpetomonas sp. [Soares Medeiros 2005]
- acidocalcisome (commonly present in membranes of acidocalcisomes); Periplaneta americana [Motta 2009]
- acidocalcisome (polyphosphate-rich, predominant location, co-localization of the H+-PPase with diphosphate and short and long chain polyphosphates, light-dependent, overview); Rhodospirillum rubrum [Seufferheld 2004]
- acidocalcisome (soluble); Trypanosoma brucei [Lemercier 2004]
- acidocalcisome (vesicular acidic compartment, VSP1 occurs in metacyclic forms); Leishmania amazonensis [Espiau 2006]
- chromatophore membrane; Rhodospirillum rubrum [Seufferheld 2004]
- cytosol; Arabidopsis thaliana [Ferjani 2012]
- endoplasmic reticulum (ER H+-pyrophosphatase); Vigna radiata [Kuo 2005]
- glyoxysome (63% of activity); Sesamum indicum [Hemalatha 2002]
- membrane; Vigna radiata, Plasmodium falciparum, Rhodospirillum rubrum, Thermotoga maritima, Pyrobaculum aerophilum, Arabidopsis thaliana [Yang 2004, McIntosh 2002, Perez-Castineira 2011]
- membrane (bound); Rhodospirillum rubrum, Thermobifida fusca, Chloroflexus aurantiacus, Chlorobaculum tepidum, Novosphingobium aromaticivorans, Caldanaerobacter subterraneus subsp. tengcongensis, Trypanosoma cruzi, Arabidopsis thaliana, Streptomyces coelicolor, Pyrobaculum aerophilum, Thermotoga maritima [Schultz 2004, Serrano 2004]
- membrane (located within or near the membrane); Escherichia coli [Schultz 2003]
- membrane (no plasma membane); Rhodospirillum rubrum [Seufferheld 2004]
- membrane (type II); Rhodospirillum rubrum [Lopez-Marques 2004]
- membrane (type II enzyme, proton translocating form); Ascaris suum [Islam 2003]
- microsome (endoplasmic reticulum-enriched vesicles, ER H+-pyrophosphatase); Vigna radiata [Kuo 2005]
- mitochondrion (23% of activity); Sesamum indicum [Hemalatha 2002]
- plasma membrane; Trypanosoma cruzi, Toxoplasma gondii, Arabidopsis thaliana, Vigna radiata [McIntosh 2002, Pizzio 2015, Khadilkar 2016, Regmi 2016]
- soluble (type I); Rhodospirillum rubrum [Lopez-Marques 2004]
- soluble (type I enzyme); Ascaris suum [Islam 2003]
- tonoplast; Avena sativa, Vigna radiata, Beta vulgaris, Nicotiana tabacum, Kalanchoe blossfeldiana, Arabidopsis thaliana, Citrus sinensis, Citrus aurantiifolia, Citrus limettioides, Zea mays, Kalanchoe daigremontiana [Wang 1986, Maeshima 1991, Gordon-Weeks 1996, Lerchl 1995, Schmidt 1993, Sarafian 1992, Fischer-Schliebs 1997, Asaoka 2016, Maeshima 1989, Britten 1992, Marsh 2001, Rea 1992, Rea 1985, Sarafian 1989, White 1990, Torabian 2018, Davies 1992]
- tonoplast (vacuolar H+-pyrophosphatase); Vigna radiata [Kuo 2005]
- vacuolar membrane; Zea mays, Arabidopsis thaliana, Vigna radiata, Toxoplasma gondii, Hordeum vulgare, Beta vulgaris, Nicotiana benthamiana [McIntosh 2002, Nakanishi 2001, Drozdowicz 2003, Fukuda 2006, Maeshima 1990, Sarafian 1992, Asaoka 2016, Hernandez 2016, Maeshima 1989, Britten 1992, Graus 2018, Rea 1992, Sarafian 1989, Davies 1992]
- vacuole; Vigna radiata, Arabidopsis thaliana, Pyrus communis, Zea mays, Solanum lycopersicum, Beta vulgaris, Triticum aestivum, Citrus sinensis, Citrus aurantiifolia, Citrus limettioides, Zygophyllum xanthoxylon [Yang 2004, Serrano 2004, Amemiya 2005, Wisniewski 2004, Perez-Castineira 2011, Mohammed 2012, Hedrich 1989, Bhaskaran 2011, Khoudi 2012, Marsh 2001, Bao 2016, Li 2010, Segami 2018, Regmi 2016]
- vacuole (acidic); Herpetomonas sp. [Soares Medeiros 2005]
- vacuole (vacuolar H+-pyrophosphatase); Vigna radiata, Arabidopsis thaliana [Kuo 2005, Ferjani 2011]
- vesicle (preferentially located in the small vesicles); Periplaneta americana [Motta 2009]

Source tissue:
- enzyme expression analysis, overview; Hordeum vulgare [Fukuda 2006]
- expression analysis; Leishmania amazonensis [Espiau 2006]
- aleurone; Zea mays [Wisniewski 2004]
- apical bud; Populus trichocarpa [Yang 2015]
- body wall; Ascaris suum [Islam 2003]
- companion cell; Arabidopsis thaliana [Khadilkar 2016]
- cotyledon; Arabidopsis thaliana, Zygophyllum xanthoxylon, Vigna radiata [Ferjani 2011, Bao 2016, Segami 2018]
- egg; Periplaneta americana [Motta 2009]
- endosperm (expression pattern analysis in endosperm and in situ hydridization); Zea mays [Wisniewski 2004]
- fruit; Pyrus communis, Solanum lycopersicum, Citrus sinensis, Citrus aurantiifolia, Citrus limettioides [Amemiya 2005, Mohammed 2012, Marsh 2001]
- fruit pulp; Citrus sinensis, Citrus aurantiifolia, Citrus limettioides [Marsh 2001]
- gut epithelium; Ascaris suum [Islam 2003]
- hypocotyl; Vigna radiata [Maeshima 1991, Gordon-Weeks 1996, Maeshima 1989, Britten 1992]
- hypocotyl (etiolated); Vigna radiata [Yang 2004, Kuo 2005]
- kernel; Zea mays [Wisniewski 2004]
- leaf; Nicotiana tabacum, Zea mays, Arabidopsis thaliana, Solanum lycopersicum, Nicotiana benthamiana, Kalanchoe daigremontiana, Populus trichocarpa [Lerchl 1995, Wisniewski 2004, Ferjani 2011, Mohammed 2012, Graus 2018, White 1990, Yang 2015]
- oocyte; Periplaneta americana [Motta 2009]
- ovary; Ascaris suum [Islam 2003]
- petiole; Populus trichocarpa [Yang 2015]
- phloem; Arabidopsis thaliana, Vigna radiata, Populus trichocarpa [Pizzio 2015, Khadilkar 2016, Regmi 2016, Yang 2015]
- promastigote; Leishmania amazonensis, Herpetomonas sp. [Espiau 2006, Soares Medeiros 2005]
- root; Avena sativa, Hordeum vulgare, Beta vulgaris, Arabidopsis thaliana, Vigna radiata, Iris lactea, Populus trichocarpa [Wang 1986, Fukuda 2006, Schmidt 1993, Sarafian 1992, Hedrich 1989, Hernandez 2016, Segami 2018, Rea 1985, Torabian 2018, Davies 1992, Meng 2017, Yang 2015]
- root (storage roots); Beta vulgaris [Gordon-Weeks 1996]
- seed (germinating); Sesamum indicum [Hemalatha 2002]
- seedling; Vigna radiata, Arabidopsis thaliana [Kuo 2005, Ferjani 2011, Ferjani 2012, Segami 2018]
- shoot; Arabidopsis thaliana, Vigna radiata, Iris lactea [Segami 2018, Meng 2017]
- shoot tip; Populus trichocarpa [Yang 2015]
- sieve cell (sieve element-companion cell); Arabidopsis thaliana [Pizzio 2015]
- silique; Arabidopsis thaliana [Hernandez 2016]
- stem; Arabidopsis thaliana, Populus trichocarpa [Hernandez 2016, Yang 2015]
- tachyzoite; Toxoplasma gondii [Drozdowicz 2003]
- tassel (inflorescence of male flowers); Zea mays [Wisniewski 2004]
- trophozoite; Plasmodium falciparum [McIntosh 2002]
- uterus; Ascaris suum [Islam 2003]
- xylem (highest expression); Populus trichocarpa [Yang 2015]

Post-translational modification:
- phosphoprotein (phosphorylation or poly-phosphorylation at S46, S47, S48, K55, Y61, T129, Y130, Y170, T576, T618, T633, and Y700); Arabidopsis thaliana [Pizzio 2017]
- proteolytic modification (vacuolar proteases are involved in the processing of native AVP1 and its chimaeric derivatives targeted to the vacuolar membrane); Arabidopsis thaliana [Perez-Castineira 2011]
- sumoylation (sumoylation targets K55, K185, K265, K628, and K768); Arabidopsis thaliana [Pizzio 2017]
- ubiquitination (ubiquitination targets K55, K77, K710, K715, and K721); Arabidopsis thaliana [Pizzio 2017]

Variants:
- expression of a chimaeric derivative of the Arabidopsis thaliana H+ -PPase AVP1, which is preferentially targeted to internal membranes of yeast, alleviates the phenotypes associated with V-ATPase deficiency. Phenotypic complementation was achieved both with a yeast strain with its V-ATPase specifically inhibited by bafilomycin A1 and with a vma1-null mutant lacking a catalytic V-ATPase subunit. Cells expressing the different AVP1 chimaeras show a somewhat smaller sensitivity to this CaCl2. In the presence of Zn2+ , only those cells transformed with plasmids pTcAVP1 and pTcGFPAVP1 expressing internal membrane-targeted chimaeras grows after 4 days, particularly the latter. Phenotypes, overview. In yeast strain YPC4, the presence of GFP at the N-terminus of AVP1 increased the specific activity of the resulting protein 3-4-fold with respect to AVP1 and TcAVP1; Arabidopsis thaliana [Perez-Castineira 2011]
- mutant Dap3 is characterised by the appearance of colourless patches on otherwise fully coloured, purple kernels due to the presence of an abnormal aleurone layer, Vpp1 is expressed in colourless patches of Dap3 mutant kernels, expression in mutant strains compared to wild-type A188, overview; Zea mays [Wisniewski 2004]
- A553T (naturally occuring point mutation A553T plus deletion of residues from Leu554 to Ala558 in the transmembrane domain 12. The mutant fails to support heterotrophic growth after germination. Exogenous supplementation of succinate or the specific removal of the cytosolic diphosphate by the heterologous expression of the cytosolic inorganic pyrophosphatase 1, IPP1, gene from Saccharomyces cerevisiae rescues fugu5 phenotypes. Compared with the wild-type and AVP1Pro:IPP1 transgenic lines, hypocotyl elongation in the fugu5 mutant is severely compromised in the dark but recovers upon exogenous supply of succinate to the growth media. The peroxisomal beta-oxidation activity, dry seed contents of storage lipids, and their mobilization are unaffected in fugu5); Arabidopsis thaliana [Ferjani 2011]
- A709T (the naturally occuring fugu5 mutant is defective in AVP1, i.e. vacuolar H+-pyrophosphatase, due to a point mutation A709T and fails to support heterotrophic growth after germination. Cell division is almost totally inhibited in cotyledons postembryonically, phenotype, overview, fails to support heterotrophic growth after germination. Exogenous supplementation of succinate or the specific removal of the cytosolic diphosphate by the heterologous expression of the cytosolic inorganic pyrophosphatase 1, IPP1, gene from Saccharomyces cerevisiae rescues fugu5 phenotypes. Compared with the wild-type and AVP1Pro:IPP1 transgenic lines, hypocotyl elongation in the fugu5 mutant is severely compromised in the dark but recovers upon exogenous supply of succinate to the growth media. The peroxisomal beta-oxidation activity, dry seed contents of storage lipids, and their mobilization are unaffected in fugu5); Arabidopsis thaliana [Ferjani 2011]
- C304R (complete loss of activity, no proton pumping); Vigna radiata [Nakanishi 2001]
- D204H/R206L (90% loss in proton translocating but only 50% loss in hydrolytic activity); Rhodospirillum rubrum [Schultz 2004]
- D217A (almost complete loss of hydrolytic and proton translocating activity, less Mg2+ required for activity); Rhodospirillum rubrum [Schultz 2004]
- D217A (almost complete loss of hydrolytic and proton translocation activity); Escherichia coli [Schultz 2003]
- D217E (almost complete loss of hydrolytic and proton translocation activity); Escherichia coli [Schultz 2003]
- D217H (almost complete loss of hydrolytic and proton translocating activity, less Mg2+ required for activity); Rhodospirillum rubrum [Schultz 2004]
- D279A (complete loss of activity, no proton pumping); Vigna radiata [Nakanishi 2001]
- D279E (complete loss of activity, no proton pumping); Vigna radiata [Nakanishi 2001]
- D283A (complete loss of activity, no proton pumping); Vigna radiata [Nakanishi 2001]
- D283E (complete loss of activity, no proton pumping); Vigna radiata [Nakanishi 2001]
- D287A (complete loss of activity, no proton pumping); Vigna radiata [Nakanishi 2001]
- D287E (complete loss of activity, no proton pumping); Vigna radiata [Nakanishi 2001]
- D325E (site-directed mutagenesis, inactive mutant, the dominant negative mutant shows the requirement of Leishmania VSP1 functional expression for metacyclogenesis and virulence in mice, overview); Leishmania amazonensis [Espiau 2006]
- D428N (almost complete loss of hydrolytic and proton translocation activity); Escherichia coli [Schultz 2003]
- D723A (complete loss of activity, no proton pumping); Vigna radiata [Nakanishi 2001]
- D723E (complete loss of activity, no proton pumping); Vigna radiata [Nakanishi 2001]
- D727A (complete loss of activity, no proton pumping); Vigna radiata [Nakanishi 2001]
- D727E (complete loss of activity, no proton pumping); Vigna radiata [Nakanishi 2001]
- D731A (complete loss of activity, no proton pumping); Vigna radiata [Nakanishi 2001]
- D731E (complete loss of activity, no proton pumping); Vigna radiata [Nakanishi 2001]
- E231D (almost complete loss of hydrolytic and proton translocation activity); Escherichia coli [Schultz 2003]
- E231Q (almost complete loss of hydrolytic and proton translocation activity); Escherichia coli [Schultz 2003]
- E263D (50% of hydrolytic activity, no protein translocation); Vigna radiata [McIntosh 2002]
- E263D (50% of hydrolytic activity, no proton pumping); Vigna radiata [Nakanishi 2001]
- E263G (complete loss of activity, no proton pumping); Vigna radiata [Nakanishi 2001]
- E272K (naturally occuring point mutation, fails to support heterotrophic growth after germination. Exogenous supplementation of succinate or the specific removal of the cytosolic diphosphate by the heterologous expression of the cytosolic inorganic pyrophosphatase 1, IPP1, gene from Saccharomyces cerevisiae rescues fugu5 phenotypes. Compared with the wild-type and AVP1Pro:IPP1 transgenic lines, hypocotyl elongation in the fugu5 mutant is severely compromised in the dark but recovers upon exogenous supply of succinate to the growth media. The peroxisomal beta-oxidation activity, dry seed contents of storage lipids, and their mobilization are unaffected in fugu5); Arabidopsis thaliana [Ferjani 2011]
- E351A (50% of hydrolytic activity, 80% of proton translocating activity); Escherichia coli [Schultz 2003]
- E351D (30% of hydrolytic activity, 50% of proton translocating activity); Escherichia coli [Schultz 2003]
- E351Q (55% of hydrolytic activity, 60% of proton translocating activity); Escherichia coli [Schultz 2003]
- E384A (30% of hydrolytic activity, 55% of proton translocating activity); Escherichia coli [Schultz 2003]
- E384D (10% of hydrolytic activity, 35% of proton translocating activity, increased tolerance to high salt concentrations); Escherichia coli [Schultz 2003]
- H372A (slight loss of activity); Rhodospirillum rubrum [Schultz 2004]
- H372A/H702V (slight loss of activity); Rhodospirillum rubrum [Schultz 2004]
- H469R (almost complete loss of hydrolytic and proton translocating activity); Rhodospirillum rubrum [Schultz 2004]
- H652A (slight loss of activity); Rhodospirillum rubrum [Schultz 2004]
- H661A (about 50% loss of activity); Rhodospirillum rubrum [Schultz 2004]
- H702V (slight loss of activity); Rhodospirillum rubrum [Schultz 2004]
- K261R (25% of hydrolytic activity, no protein translocation); Vigna radiata [McIntosh 2002]
- K261R (25% of hydrolytic activity, no proton pumping); Vigna radiata [Nakanishi 2001]
- K469A (almost complete loss of hydrolytic and proton translocation activity); Escherichia coli [Schultz 2003]
- K469D (almost complete loss of hydrolytic and proton translocation activity); Escherichia coli [Schultz 2003]
- K469R (almost complete loss of hydrolytic and proton translocation activity); Escherichia coli [Schultz 2003]
- P100A (activity almost completely abolished, trimer, heat labile); Bacillus sp. PS3 [Masuda 2002]
- P104A (activity almost completely abolished, trimer, heat labile); Bacillus sp. PS3 [Masuda 2002]
- P116A (large decrease in activity, almost fully active at pH 10); Bacillus sp. PS3 [Masuda 2002]
- P146A (activity almost completely abolished, trimer, heat labile); Bacillus sp. PS3 [Masuda 2002]
- P14A (large decrease in activity, formation of trimers during heat treatment); Bacillus sp. PS3 [Masuda 2002]
- P39A (slight increase in activity, almost fully active at pH 10); Bacillus sp. PS3 [Masuda 2002]
- P43A (large decrease in activity, formation of trimers during heat treatment); Bacillus sp. PS3 [Masuda 2002]
- P59A (large decrease in activity, narrow pH optimum at pH 8); Bacillus sp. PS3 [Masuda 2002]
- P69A (slight decrease in activity); Bacillus sp. PS3 [Masuda 2002]
- P72A (activity completely abolished, monomer); Bacillus sp. PS3 [Masuda 2002]
- R176A (almost complete loss of hydrolytic and proton translocation activity); Escherichia coli [Schultz 2003]
- R176K (50% of hydrolytic activity, 20% of proton translocating activity, increased tolerance to high salt concentrations); Escherichia coli [Schultz 2003]
- R176K/E584D (less than 10% of hydrolytic activity, no proton translocation); Escherichia coli [Schultz 2003]
- V259A (60% of hydrolytic activity, no protein translocation); Vigna radiata [McIntosh 2002]
- V259A (60% of hydrolytic activity, no proton pumping); Vigna radiata [Nakanishi 2001]
- V262A (no effect on activity); Vigna radiata [McIntosh 2002]

Subunits:
- VSP1 is preferably expressed in metacyclic forms; Leishmania amazonensis [Espiau 2006]
- x * 64500, SDS-PAGE; Beta vulgaris [Rea 1992]
- x * 66000, SDS-PAGE; Zea mays, Vigna radiata [Rea 1992]
- x * 66000, substrate-binding subunit, SDS-PAGE; Vigna radiata [Britten 1992]
- x * 67000, SDS-PAGE; Beta vulgaris [Sarafian 1989]
- x * 73000, SDS-PAGE; Vigna radiata, Citrus sinensis, Citrus aurantiifolia, Citrus limettioides [Maeshima 1989, Marsh 2001]
- x * 80000-85000, SDS-PAGE; Arabidopsis thaliana, Oryza sativa [Yoon 2013]
- x * 81000, calculated from amino acid sequence; Beta vulgaris [Sarafian 1992]
- dimer (2 * 73000, SDS-PAGE); Vigna radiata [Yang 2004]
- hexamer (composed of two trimers, hexameric form required for full activity and thermostability, gel filtration); Bacillus sp. PS3 [Masuda 2002]
- homodimer; Arabidopsis thaliana, Vigna radiata [Segami 2018]
- homodimer (2 * 73000, SDS-PAGE); Vigna radiata [Maeshima 1990]
- homooligomer; Arabidopsis thaliana [Perez-Castineira 2011]
- monomer (same molecular weight in SDS-PAGE and gel filtration); Sesamum indicum [Hemalatha 2002]
- trimer (in the absence of Mg2+); Bacillus sp. PS3 [Masuda 2002]

Enzyme: EC 7.1.3.1: H+-exporting diphosphatase.

References:
[Wang 1986] Wang, Y.; Leigh, R.A.; Kaestner, K.H.; Sze, H. Electrogenic H+-pumping pyrophosphatase in tonoplast vesicles of oat roots (1986), Plant Physiol., 81, 497-502.
[Maeshima 1991] Maeshima, M. H+-translocating inorganic pyrophosphatase of plant vacuoles. Inhibition by Ca2+, stabilization by Mg2+ and immunological comparison with other inorganic pyrophosphatases (1991), Eur. J. Biochem., 196, 11-17.
[Gordon-Weeks 1996] Gordon-Weeks, R.; Steele, S.H.; Leigh, R.A. The role of magnesium, pyrophosphate, and their complexes as substrates and activators of the vacuolar H+-pumping inorganic pyrophosphatase (1996), Plant Physiol., 111, 195-202.
[Lerchl 1995] Lerchl, J.; Konig, S.; Zrenner, R.; Sonnewald, U. Molecular cloning, characterization and expression analysis of isoforms encoding tonoplast-bound proton-translocating inorganic pyrophosphatase in tobacco (1995), Plant Mol. Biol., 29, 833-840.
[Hemalatha 2002] Hemalatha, K.P.; Prasad, D.S. Purification, physicochemical properties, and subcellular location of alkaline inorganic pyrophosphatase from sesame (Sesamum indicum L.) cotyledons (2002), Biochem. Cell Biol., 80, 215-224.
[Schultz 2003] Schultz, A.; Baltscheffsky, M. Properties of mutated Rhodospirillum rubrum H+-pyrophosphatase expressed in Escherichia coli (2003), Biochim. Biophys. Acta, 1607, 141-151.
[Schultz 2004] Schultz, A.; Baltscheffsky, M. Inhibition studies on Rhodospirillum rubrum H(+)-pyrophosphatase expressed in Escherichia coli (2004), Biochim. Biophys. Acta, 1656, 156-165.
[Yang 2004] Yang, S.J.; Jiang, S.S.; Hsiao, Y.Y.; Van, R.C.; Pan, Y.J.; Pan, R.L. Thermoinactivation analysis of vacuolar H(+)-pyrophosphatase (2004), Biochim. Biophys. Acta, 1656, 88-95.
[Islam 2003] Islam, M.K.; Miyoshi, T.; Kasuga-Aoki, H.; Isobe, T.; Arakawa, T.; Matsumoto, Y.; Tsuji, N. Inorganic pyrophosphatase in the roundworm Ascaris and its role in the development and molting process of the larval stage parasites (2003), Eur. J. Biochem., 270, 2814-2826.
[McIntosh 2002] McIntosh, M.T.; Vaidya, A.B. Vacuolar type H+ pumping pyrophosphatases of parasitic protozoa (2002), Int. J. Parasitol., 32, 1-14.
[Lopez-Marques 2004] Lopez-Marques, R.L.; Perez-Castineira, J.R.; Losada, M.; Serrano, A. Differential regulation of soluble and membrane-bound inorganic pyrophosphatases in the photosynthetic bacterium Rhodospirillum rubrum provides insights into pyrophosphate-based stress bioenergetics (2004), J. Bacteriol., 186, 5418-5426.
[Masuda 2002] Masuda, H.; Uchiumi, T.; Wada, M.; Ichiba, T.; Hachimori, A. Effects of replacement of prolines with alanines on the catalytic activity and thermostability of inorganic pyrophosphatase from thermophilic bacterium PS-3 (2002), J. Biochem., 131, 53-58.
[Nakanishi 2001] Nakanishi, Y.; Saijo, T.; Wada, Y.; Maeshima, M. Mutagenic analysis of functional residues in putative substrate-binding site and acidic domains of vacuolar H+-pyrophosphatase (2001), J. Biol. Chem., 276, 7654-7660.
[Drozdowicz 2003] Drozdowicz, Y.M.; Shaw, M.; Nishi, M.; Striepen, B.; Liwinski, H.A.; Roos, D.S.; Rea, P.A. Isolation and characterization of TgVP1, a type I vacuolar H+-translocating pyrophosphatase from Toxoplasma gondii. The dynamics of subcellular localization and the cellular effects of a diphosphonate inhibitor (2003), J. Biol. Chem., 278, 1075-1085.
[Lemercier 2004] Lemercier, G.; Espiau, B.; Ruiz, F.A.; Vieira, M.; Luo, S.; Baltz, T.; Docampo, R.; Bakalara, N. A pyrophosphatase regulating polyphosphate metabolism in acidocalcisomes is essential for Trypanosoma brucei virulence in mice (2004), J. Biol. Chem., 279, 3420-3425.
[Serrano 2004] Serrano, A.; Perez-Castineira, J.R.; Baltscheffsky, H.; Baltscheffsky, M. Proton-pumping inorganic pyrophosphatases in some archaea and other extremophilic prokaryotes (2004), J. Bioenerg. Biomembr., 36, 127-133.
[Seufferheld 2004] Seufferheld, M.; Lea, C.R.; Vieira, M.; Oldfield, E.; Docampo, R. The H(+)-pyrophosphatase of Rhodospirillum rubrum is predominantly located in polyphosphate-rich acidocalcisomes (2004), J. Biol. Chem., 279, 51193-51202.
[Espiau 2006] Espiau, B.; Lemercier, G.; Ambit, A.; Bringaud, F.; Merlin, G.; Baltz, T.; Bakalara, N. A soluble pyrophosphatase, a key enzyme for polyphosphate metabolism in Leishmania (2006), J. Biol. Chem., 281, 1516-1523.
[Amemiya 2005] Amemiya, T.; Kawai, Y.; Yamaki, S.; Shiratake, K. Enhancement of vacuolar H+-ATPase and H+-pyrophosphatase expression by phytohormones in pear fruit (2005), J. Jpn. Soc. Horticult. Sci., 74, 353-360.
[Kuo 2005] Kuo, S.Y.; Chien, L.F.; Hsiao, Y.Y.; Van Ru, C.; Yan, K.H.; Liu, P.F.; Mao, S.J.; Pan, R.L. Proton pumping inorganic pyrophosphatase of endoplasmic reticulum-enriched vesicles from etiolated mung bean seedlings (2005), J. Plant Physiol., 162, 129-138.
[Soares Medeiros 2005] Soares Medeiros, L.C.; Moreira, B.L.; Miranda, K.; de Souza, W.; Plattner, H.; Hentschel, J.; Barrabin, H. A proton pumping pyrophosphatase in acidocalcisomes of Herpetomonas sp. (2005), Mol. Biochem. Parasitol., 140, 175-182.
[Wisniewski 2004] Wisniewski, J.P.; Rogowsky, P.M. Vacuolar H+-translocating inorganic pyrophosphatase (Vpp1) marks partial aleurone cell fate in cereal endosperm development (2004), Plant Mol. Biol., 56, 325-337.
[Fukuda 2006] Fukuda, A.; Tanaka, Y. Effects of ABA, auxin, and gibberellin on the expression of genes for vacuolar H+ -inorganic pyrophosphatase, H+ -ATPase subunit A, and Na+/H+ antiporter in barley (2006), Plant Physiol. Biochem., 44, 351-358.
[Motta 2009] Motta, L.S.; Ramos, I.B.; Gomes, F.M.; de Souza, W.; Champagne, D.E.; Santiago, M.F.; Docampo, R.; Miranda, K.; Machado, E.A. Proton-pyrophosphatase and polyphosphate in acidocalcisome-like vesicles from oocytes and eggs of Periplaneta americana (2009), Insect Biochem. Mol. Biol., 39, 198-206.
[Perez-Castineira 2011] Perez-Castineira, J.R.; Hernandez, A.; Drake, R.; Serrano, A. A plant proton-pumping inorganic pyrophosphatase functionally complements the vacuolar ATPase transport activity and confers bafilomycin resistance in yeast (2011), Biochem. J., 437, 269-278.
[Ferjani 2011] Ferjani, A.; Segami, S.; Horiguchi, G.; Muto, Y.; Maeshima, M.; Tsukaya, H. Keep an eye on PPi: the vacuolar-type H+-pyrophosphatase regulates postgerminative development in Arabidopsis (2011), Plant Cell, 23, 2895-2908.
[Ferjani 2012] Ferjani, A.; Segami, S.; Horiguchi, G.; Sakata, A.; Maeshima, M.; Tsukaya, H. Regulation of pyrophosphate levels by H+-PPase is central for proper resumption of early plant development (2012), Plant Signal. Behav., 7, 38-42.
[Mohammed 2012] Mohammed, S.A.; Nishio, S.; Takahashi, H.; Shiratake, K.; Ikeda, H.; Kanahama, K.; Kanayama, Y. Role of Vacuolar H+-inorganic pyrophosphatase in tomato fruit development (2012), J. Exp. Bot., 63, 5613-5621.
[Schmidt 1993] Schmidt, A.L.; Briskin, D.P. Energy transduction in tonoplast vesicles from red beet (Beta vulgaris L.) storage tissue H+/substrate stoichiometries for the H+-ATPase and H+-PPase (1993), Arch. Biochem. Biophys., 301, 165-173 .
[Maeshima 1990] Maeshima, M. Oligomeric structure of H+-translocating inorganic pyrophosphatase of plant vacuoles (1990), Biochem. Biophys. Res. Commun., 168, 1157-1162 .
[Sarafian 1992] Sarafian, V.; Potier, M.; Poole, R.J. Radiation-inactivation analysis of vacuolar H+-ATPase and H+-pyrophosphatase from Beta vulgaris L. Functional sizes for substrate hydrolysis and for H+ transport (1992), Biochem. J., 283, 493-497 .
[Fischer-Schliebs 1997] Fischer-Schliebs, E.; Mariaux, J.; Lüttge, U. Stimulation of H+-transport activity of vacuolar H+-ATPase by activation of H+-PPase in Kalanchoe blossfeldiana (1997), Biol. Plant., 39, 169-177 .
[Hedrich 1989] Hedrich, R.; Kurkdjian, A.; Guern, J.; Fluegge, U.I. Comparative studies on the electrical properties of the H+ translocating ATPase and pyrophosphatase of the vacuolar-lysosomal compartment (1989), EMBO J., 8, 2835-2841 .
[Asaoka 2016] Asaoka, M.M.; Segami, S.; Ferjani, A.; Maeshima, M. Contribution of PPi-hydrolyzing function of vacuolar H+-pyrophosphatase in vegetative growth of Arabidopsis evidenced by expression of uncoupling mutated enzymes (2016), Front. Plant Sci., 7, 415 .
[Hernandez 2016] Hernandez, A.; Herrera-Palau, R.; Madronal, J.M.; Albi, T.; Lopez-Lluch, G.; Perez-Castineira, J.R.; Navas, P.; Valverde, F.; Serrano, A. Vacuolar H+-pyrophosphatase AVP1 is involved in amine fungicide tolerance in Arabidopsis thaliana and provides tridemorph resistance in yeast (2016), Front. Plant Sci., 7, 85 .
[Pizzio 2017] Pizzio, G.A.; Hirschi, K.D.; Gaxiola, R.A. Conjecture regarding posttranslational modifications to the Arabidopsis type I proton-pumping pyrophosphatase (AVP1) (2017), Front. Plant Sci., 8, 1572 .
[Yoon 2013] Yoon, H.S.; Kim, S.Y.; Kim, I.S. Stress response of plant H+-PPase-expressing transgenic Escherichia coli and Saccharomyces cerevisiae a potentially useful mechanism for the development of stress-tolerant organisms (2013), J. Appl. Genet., 54, 129-133 .
[Maeshima 1989] Maeshima, M.; Yoshida, S. Purification and properties of vacuolar membrane proton-translocating inorganic pyrophosphatase from mung bean (1989), J. Biol. Chem., 264, 20068-20073 .
[Britten 1992] Britten, C.J.; Zhen, R.G.; Kim, E.J.; Rea, P.A. Reconstitution of transport function of vacuolar H+-translocating inorganic pyrophosphatase (1992), J. Biol. Chem., 267, 21850-21855 .
[Bhaskaran 2011] Bhaskaran, S.; Savithramma, D.L. Co-expression of Pennisetum glaucum vacuolar Na+/H+ antiporter and Arabidopsis H+-pyrophosphatase enhances salt tolerance in transgenic tomato (2011), J. Exp. Bot., 62, 5561-5570 .
[Khoudi 2012] Khoudi, H.; Maatar, Y.; Gouiaa, S.; Masmoudi, K. Transgenic tobacco plants expressing ectopically wheat H+-pyrophosphatase (H+-PPase) gene TaVP1 show enhanced accumulation and tolerance to cadmium (2012), J. Plant Physiol., 169, 98-103 .
[Graus 2018] Graus, D.; Konrad, K.R.; Bemm, F.; Patir Nebioglu, M.G.; Lorey, C.; Duscha, K.; Guethoff, T.; Herrmann, J.; Ferjani, A.; Cuin, T.A.; Roelfsema, M.R.G.; Schumacher, K.; Neuhaus, H.E.; Marten, I.; Hedrich, R. High V-PPase activity is beneficial under high salt loads, but detrimental without salinity (2018), New Phytol., 219, 1421-1432 .
[Marsh 2001] Marsh, K.; Gonzalez, P.; Echeverria, E. Partial characterization of H+-translocating inorganic pyrophosphatase from 3 citrus varieties differing in vacuolar pH (2001), Physiol. Plant., 111, 519-526 .
[Bao 2016] Bao, A.K.; Du, B.Q.; Touil, L.; Kang, P.; Wang, Q.L.; Wang, S.M. Co-expression of tonoplast cation/H+ antiporter and H+-pyrophosphatase from xerophyte Zygophyllum xanthoxylum improves alfalfa plant growth under salinity, drought and field conditions (2016), Plant Biotechnol. J., 14, 964-975 .
[Li 2010] Li, Z.; Baldwin, C.M.; Hu, Q.; Liu, H.; Luo, H. Heterologous expression of Arabidopsis H+-pyrophosphatase enhances salt tolerance in transgenic creeping bentgrass (Agrostis stolonifera L.) (2010), Plant Cell Environ., 33, 272-289 .
[Segami 2018] Segami, S.; Asaoka, M.; Kinoshita, S.; Fukuda, M.; Nakanishi, Y.; Maeshima, M. Biochemical, structural and physiological characteristics of vacuolar H+-pyrophosphatase (2018), Plant Cell Physiol., 59, 1300-1308 .
[Rea 1992] Rea, P.A.; Britten, C.J.; Sarafian, V. Common identity of substrate binding subunit of vacuolar H+-translocating inorganic pyrophosphatase of higher plant cells (1992), Plant Physiol., 100, 723-732 .
[Pizzio 2015] Pizzio, G.A.; Paez-Valencia, J.; Khadilkar, A.S.; Regmi, K.; Patron-Soberano, A.; Zhang, S.; Sanchez-Lares, J.; Furstenau, T.; Li, J.; Sanchez-Gomez, C.; Valencia-Mayoral, P.; Yadav, U.P.; Ayre, B.G.; Gaxiola, R.A. Arabidopsis type I proton-pumping pyrophosphatase expresses strongly in phloem, where it is required for pyrophosphate metabolism and photosynthate partitioning (2015), Plant Physiol., 167, 1541-1553 .
[Khadilkar 2016] Khadilkar, A.S.; Yadav, U.P.; Salazar, C.; Shulaev, V.; Paez-Valencia, J.; Pizzio, G.A.; Gaxiola, R.A.; Ayre, B.G. Constitutive and companion cell-specific overexpression of AVP1, encoding a proton-pumping pyrophosphatase, enhances biomass accumulation, phloem loading, and long-distance transport (2016), Plant Physiol., 170, 401-414 .
[Rea 1985] Rea, P.A.; Poole, R.J. Proton-translocating inorganic pyrophosphatase in red beet (Beta vulgaris L.) tonoplast vesicles (1985), Plant Physiol., 77, 46-52 .
[Sarafian 1989] Sarafian, V.; Poole, R.J. Purification of an H+-translocating inorganic pyrophosphatase from vacuole membranes of red beet (1989), Plant Physiol., 91, 34-38 .
[White 1990] White, P.J.; Marshall, J.; Smith, J.A. Substrate kinetics of the tonoplast H+-translocating inorganic pyrophosphatase and its activation by free Mg (1990), Plant Physiol., 93, 1063-1070 .
[Torabian 2018] Torabian, S.; Farhangi-Abriz, S.; Rathjen, J. Biochar and lignite affect H+-ATPase and H+-PPase activities in root tonoplast and nutrient contents of mung bean under salt stress (2018), Plant Physiol. Biochem., 129, 141-149 .
[Regmi 2016] Regmi, K.C.; Pizzio, G.A.; Gaxiola, R.A. Structural basis for the reversibility of proton pyrophosphatase (2016), Plant Signal. Behav., 11, e1231294 .
[Davies 1992] Davies, J.M.; Poole, R.J.; Rea, P.A.; Sanders, D. Potassium transport into plant vacuoles energized directly by a proton-pumping inorganic pyrophosphatase (1992), Proc. Natl. Acad. Sci. USA, 89, 11701-11705 .
[Meng 2017] Meng, L.; Li, S.; Guo, J.; Guo, Q.; Mao, P.; Tian, X. Molecular cloning and functional characterisation of an H+-pyrophosphatase from Iris lactea (2017), Sci. Rep., 7, 17779 .
[Yang 2015] Yang, Y.; Tang, R.J.; Li, B.; Wang, H.H.; Jin, Y.L.; Jiang, C.M.; Bao, Y.; Su, H.Y.; Zhao, N.; Ma, X.J.; Yang, L.; Chen, S.L.; Cheng, X.H.; Zhang, H.X. Overexpression of a Populus trichocarpa H+-pyrophosphatase gene PtVP1.1 confers salt tolerance on transgenic poplar (2015), Tree Physiol., 35, 663-677 .